MNXR152571: 5-amino-6-(5-phospho-D-ribitylamino)uracil phosphatase

Reaction: alpha-D-ribose (MNXM1108050) + phosphate (MNXM9) = aldehydo-D-ribose 5-phosphate (MNXM1363911) + H2O (WATER)
Mass and charge balanced.
EC numbers: 3.1.3; 3.1.3.104 (5-amino-6-(5-phospho-D-ribitylamino)uracil phosphatase); 3.1.3.2 (acid phosphatase); 3.1.3.29 (N-acylneuraminate-9-phosphatase)

The same reaction in each source database:
- SABIO-RK 7712: H2O + Ribose 5-phosphate = Phosphate + Ribose
